Transcription factor: CBFB (core-binding factor subunit beta)
Species: Homo sapiens
Database: TRRUST v2
Content: regulatory links found by sentence-based text mining and checked by hand

Targets, direction not stated (4):
- GATA1 (GATA binding protein 1): PMID 8683991
- RUNX1 (RUNX family transcription factor 1): PMID 24648201
- RUNX2 (RUNX family transcription factor 2): PMID 24648201
- RUNX3 (RUNX family transcription factor 3): PMID 24648201
